lipid IVA (P. putida) (cpd46819) in ModelSEED biochemistry

formula C56H102N2O23P2, charge -4, mass 1233.369; SMILES CCCCCCCCC[C@@H](O)CC(=O)N[C@H]1[C@H](OC[C@H]2O[C@H](OP(=O)([O-])[O-])[C@H](NC(=O)C[C@H](O)CCCCCCCCC)[C@@H](OC(=O)C[C@H](O)CCCCCCC)[C@@H]2O)O[C@H](CO)[C@@H](OP(=O)([O-])[O-])[C@@H]1OC(=O)C[C@H](O)CCCCCCC; InChIKey WJWYEGNYBHQNFI-JJHJVXLJSA-J

MetaCyc CPD-22402

Formed in:
- ATP + lipid A disaccharide (P. putida) <=> ADP + H+ + lipid IVA (P. putida) (rxn57119)
Consumed in:
- CMP-KDO + lipid IVA (P. putida) => CMP + H+ + alpha-Kdo-(2->6)-lipid IVA (P. putida) (rxn58588)